tetraiodothyroacetic acid
organism not stated, Comparative Toxicogenomics Database, MeSH C011126

Interactions in context:
- tetraiodothyroacetic acid binds to [ITGA5 protein binds to ITGB3 protein] (PMID 16384862)
- tetraiodothyroacetic acid inhibits the reaction [Thyroxine promotes the reaction [SRC protein binds to ITGB3 protein]] (PMID 22227104)
- tetraiodothyroacetic acid inhibits the reaction [Triiodothyronine promotes the reaction [SRC protein binds to ITGB3 protein]] (PMID 22227104)
- tetraiodothyroacetic acid inhibits the reaction [Thyroxine promotes the reaction [THRB protein binds to THRB protein modified form]] (PMID 22227104)
